Reaction: Photon (400nm-420nm) [side 1] = Photon (400nm-420nm) [side 2]
Mass and charge balanced. Transport between compartments.
Compounds:
- Photon (400nm-420nm) (MNXM1093982; biggM:photon410)

The same reaction in each source database:
- BiGG: Photon (400nm-420nm) [model boundary] = Photon (400nm-420nm) [extracellular]

Names: Modeling: exchange reaction, photon absorption (400nm-420nm)

Source identifiers: BiGG EX_photon410_e
MetaNetX MNXR157037
